BIG1 (SGD:S000001143)
Organism: Saccharomyces cerevisiae S288C
Type: Gene Ontology causal activity model

Annotated activities:
- BIG1 has no recorded molecular function [no data found: GO_REF:0000015]
- BIG1 acts causally upstream of or within vacuolar proton-transporting V-type ATPase complex assembly [mutant phenotype: PMID 39259764]
- BIG1 acts in (1->6)-beta-D-glucan biosynthetic process [genetic interaction, mutant phenotype: PMID 12112232]
Other statements:
- BIG1 (located in endoplasmic reticulum membrane) [direct assay: PMID 12112232]
- BIG1 (located in endoplasmic reticulum) [high throughput direct assay: PMID 26928762]